CRYAB (crystallin, alpha B)
Signalling relations curated in SPIKE. Organism: Homo sapiens.

- Member of: SCF-FBX4-aLpha-B Crystallin (complex)
- Upstream: RARA regulates (effect not stated) CRYAB by transcription regulation [Balmer 2005, PMID 16081280]
- Upstream: PSIP1 activates (+) CRYAB by transcription regulation [Singh 2001, PMID 11350077]
- Upstream: MAF activates (+) CRYAB by transcription regulation [Ring BZ 2000, PMID 10603348] [Ashery-Padan 2000, PMID 11069887]
- Interacts with: HSPB8 (Y2H) [PMID 16225851, 17145710]; CRYBA1 [PMID 17046756]; CRYBB2 [PMID 11700327]; CS (IP) [PMID 16189514]; CRYGC [PMID 11700327]; HSPB1 [PMID 11700327]; PSMA3 (IP) [PMID 16713569]; APP (Y2H) [PMID 17145710]; CRYAA [PMID 11700327]; CCNK (IP) [PMID 16713569]